ZDB-PUB-160310-11 heart contraction
GO-CAM causal activity model. Organism: Danio rerio.
Gene products: ptk2aa, ptk2ab, pxna, vcla

Steps, upstream to downstream:
1. activity of pxna [mutant phenotype: PMID 26954676]
   directly positively regulates (+) step 3 (vcla activity) [direct assay, mutant phenotype: PMID 26954676]
   is causally upstream of or within step 2 (regulation of protein localization) [mutant phenotype: PMID 26954676]

2. regulation of protein localization
   ends in: focal adhesion (part of cardiac muscle cell) [PMID 26954676]
   transports or maintains localisation of: vcla [PMID 26954676]

3. activity of vcla [mutant phenotype: PMID 26954676]
   occurs in: focal adhesion (part of cardiac muscle cell) [PMID 26954676]
   part of: heart contraction [PMID 26954676]

4. activity of ptk2aa [genetic interaction, mutant phenotype: PMID 26954676]
   is causally upstream of or within step 5 (regulation of protein localization) [genetic interaction, mutant phenotype: PMID 26954676]

5. regulation of protein localization
   ends in: focal adhesion [PMID 26954676]
   transports or maintains localisation of: vcla [PMID 26954676]

6. activity of ptk2ab [genetic interaction, mutant phenotype: PMID 26954676]
   is causally upstream of or within step 7 (regulation of protein localization) [genetic interaction, mutant phenotype: PMID 26954676]

7. regulation of protein localization
   ends in: focal adhesion [PMID 26954676]
   transports or maintains localisation of: vcla [PMID 26954676]